5-phospho-alpha-D-ribose 1-diphosphate biosynthesis in Listeria welshimeri

Class: Metabolic intermediate biosynthesis

Sub-pathway: 5-phospho-alpha-D-ribose 1-diphosphate from D-ribose 5-phosphate (route I)
Step 1 of 1: Ribose-phosphate pyrophosphokinase, gene prs, UniProt Q83TK1, EC 2.7.6.1
  D-ribose 5-phosphate + ATP = 5-phospho-alpha-D-ribose 1-diphosphate + AMP + H(+) [RHEA:15609]
  Cofactors: Mg(2+)
  Location: Cytoplasm
  Function: Involved in the biosynthesis of the central metabolite phospho-alpha-D-ribosyl-1-pyrophosphate (PRPP) via the transfer of pyrophosphoryl group from ATP to 1-hydroxyl of ribose-5-phosphate (Rib-5-P).
  Evidence for the pathway: by sequence model
